# transcription factor MUTE
KEGG ortholog K28355
Symbol: MUTE

Functional classification:
* KEGG Orthology (KO) > Brite Hierarchies > Protein families: genetic information processing > Transcription factors
* Transcription factors > Eukaryotic type > Basic helix-loop-helix (bHLH) > HLH domain only

Genes in model organisms:
* Arabidopsis thaliana (thale cress): MUTE
* Oryza sativa japonica (Japanese rice): 107275355

References:
* MacAlister CA et al. Transcription factor control of asymmetric cell divisions that establish the stomatal lineage. Nature 445:537-40 (2007) PMID:17183265
